FOXO4 (Homo sapiens): relations recorded in INOH
The pairs below are inferred automatically from reactions and complexes. Any citations are for those, not for the pair itself. Where INOH names a whole class, such as kinases, every member is listed, tested or not.

FOXO4 has its phosphorylation controlled by AKT1 [PMID 10102273, 10217147, 10358075, 11313479, 11896584, 12857750 and 25 more]; AKT2 [PMID 10102273, 10358075, 12857750, 15005655, 15987244, 16272144 and 5 more]; AKT3 [PMID 10102273, 10358075, 12857750, 15005655, 15987244, 16272144 and 5 more].
FOXO4 has its state changed by AKT1 [PMID 10102273, 10217147, 10358075, 11313479, 11896584, 12857750 and 26 more].